MNXR115735: non-reducing end beta-L-arabinopyranosidase

Reaction: beta-L-Arabinoside + H2O = beta-L-arabinopyranose + an alcohol
Not balanced or not checked.
Compounds:
- beta-L-Arabinoside (MNXM10812; keggC:C02761), C5H9O5*, charge 0, SMILES [*]O[C@H]1OC[C@H](O)[C@H](O)[C@H]1O
- H2O (WATER; mnx:WATER), H2O, charge 0, SMILES [H]O[H]
- beta-L-arabinopyranose (MNXM1369603; chebi:40886), C5H10O5, charge 0, SMILES O[C@@H]1[C@@H](O)[C@@H](O)OC[C@@H]1O
- an alcohol (MNXM730846; metacycM:Alcohols), H4O*, charge 0, SMILES [H]O[*]([H])([H])[H]
EC numbers: 3.2.1.88 (non-reducing end beta-L-arabinopyranosidase)

The same reaction in each source database:
- MetaCyc BETA-L-ARABINOSIDASE-RXN: an oligosaccharide with beta-L-arabinopyranose at the non-reducing end + H2O => beta-L-arabinopyranose + an alcohol
